bilirubin(2-) (Homo sapiens): relations recorded in Recon X
The pairs below are inferred automatically from reactions and complexes. Any citations are for those, not for the pair itself.

bilirubin(2-) is produced from UDP(3-) [PMID 7945246]; biliverdin(2-) [PMID 7656592, 8117274, 10620517, 12456881, 22823425, 25726384]; mono(glucosyluronic acid)bilirubin(2-) [PMID 7945246].
bilirubin(2-) is used to produce UDP(3-) [PMID 7945246, 9295054, 15117964]; bis(beta-glucosyluronate)bilirubin [PMID 9295054, 15117964]; mono(glucosyluronic acid)bilirubin(2-) [PMID 7945246].
bilirubin(2-) reacts with UDP-alpha-D-glucuronate(3-) [PMID 1339448, 1634050, 1634606, 3082969, 4639028, 6654901 and 8 more].